# Lymphocryptovirus envelope glycoprotein H
KEGG ortholog K19451
Symbol: gH

## Pathways
- Epstein-Barr virus infection (map05169)

## Functional classification
- KEGG Orthology (KO) > Brite Hierarchies > Viral protein families > Viral proteins
- Viral proteins > dsDNA viruses > Epstein-Barr virus (Human herpesvirus 4)
- Virus entry [br03220.html] > Viral entry protein - human receptor protein interactions

## References
- Chesnokova LS et al. Epstein-Barr virus glycoprotein gB and gHgL can mediate fusion and entry in trans, and heat can act as a partial surrogate for gHgL and trigger a conformational change in gB. J Virol 88:12193-201 (2014) doi:10.1128/JVI.01597-14
- Johannsen E et al. Proteins of purified Epstein-Barr virus. Proc Natl Acad Sci U S A 101:16286-91 (2004) doi:10.1073/pnas.0407320101
